Reaction: hexadecanoate (MNXM108) + 1,2-Diacyl-sn-glycerol(16:0/20:4(5Z,8Z,11Z,14Z)) (MNXM1091516) = Triacylglycerol (16:0/20:4(5Z,8Z,11Z,14Z)/16:0) (MNXM1094179) + H2O (WATER)
Not balanced or not checked.
Compounds:
- hexadecanoate (MNXM108; chebi:7896), C16H31O2, charge -1, SMILES CCCCCCCCCCCCCCCC(=O)[O-]
- 1,2-Diacyl-sn-glycerol(16:0/20:4(5Z,8Z,11Z,14Z)) (MNXM1091516; biggM:12dgr160204n6)
- Triacylglycerol (16:0/20:4(5Z,8Z,11Z,14Z)/16:0) (MNXM1094179; biggM:tag160204n6160)
- H2O (WATER; mnx:WATER), H2O, charge 0, SMILES [H]O[H]

The same reaction in each source database:
- BiGG: H+ + Hexadecanoate (n-C16:0) + 1,2-Diacyl-sn-glycerol(16:0/20:4(5Z,8Z,11Z,14Z)) = H2O H2O + Triacylglycerol (16:0/20:4(5Z,8Z,11Z,14Z)/16:0)

Names: Triacylglycerol acylhydrolase (16:0/20:4(5Z,8Z,11Z,14Z)/16:0)

Source identifiers: BiGG TAGAH_PALM_ARA_PALM_c
MetaNetX MNXR162871
